# NDRG1 (N-myc downstream regulated 1)

Organism: Homo sapiens
Source: PhosphoSitePlus regulatory sites

Modified sites with a known effect (3):
- K14 sumoylation: DVDLAEVkPLVEKGE | function: protein degradation; ubiquitination | note: promotes downregulation of p21 expression | PMID 25712528
- S330 phosphorylation: LMRSRTAsGSSVTSL | function: protein degradation; molecular association, regulation; intracellular localization; phosphorylation | process: carcinogenesis, induced; carcinogenesis, inhibited; carcinogenesis, altered; cell motility, induced; transcription, induced | protein binding: AR (disrupted) | PMID 20416281; 21719465; 33398037
- T346 phosphorylation: GTRSRSHtSEGTRSR | function: phosphorylation | process: carcinogenesis, induced; carcinogenesis, inhibited; carcinogenesis, altered; cell differentiation, induced; cell growth, induced; apoptosis, inhibited; signaling pathway regulation | PMID 20416281; 21719465; 27451907; 33003561; 37298315

Protein type: Cell development/differentiation; Vesicle
UniProt: Q92597
